Myo-inositol degradation into acetyl-CoA in Bacillus mycoides (strain KBAB4) (Bacillus weihenstephanensis)

Class: Polyol metabolism

Sub-pathway: acetyl-CoA from myo-inositol
Step 7 of 7: Malonate-semialdehyde dehydrogenase 1, gene iolA1 (BcerKBAB4_2161), UniProt A9VF06, EC 1.2.1.27
  3-oxopropanoate + NAD(+) + CoA + H2O => hydrogencarbonate + acetyl-CoA + NADH + H(+) [RHEA:76615]
  2-methyl-3-oxopropanoate + NAD(+) + CoA + H2O => propanoyl-CoA + hydrogencarbonate + NADH + H(+) [RHEA:20804]
  Evidence for the pathway: by sequence model
Step 7 of 7: Malonate-semialdehyde dehydrogenase 2, gene iolA2 (BcerKBAB4_3173), UniProt A9VMS6, EC 1.2.1.27
  3-oxopropanoate + NAD(+) + CoA + H2O => hydrogencarbonate + acetyl-CoA + NADH + H(+) [RHEA:76615]
  2-methyl-3-oxopropanoate + NAD(+) + CoA + H2O => propanoyl-CoA + hydrogencarbonate + NADH + H(+) [RHEA:20804]
  Evidence for the pathway: by sequence model
